Curated chemical-gene interactions, Comparative Toxicogenomics Database
Organism: Rattus norvegicus

Interactions in context:
- [the compound co-treated with 9-deoxy-delta-9-prostaglandin D2 co-treated with 15-deoxy-delta(12,14)-prostaglandin J2] results in increased cleavage of CASP3 protein (PMID 23973622)
- [the compound co-treated with 9-deoxy-delta-9-prostaglandin D2 co-treated with 15-deoxy-delta(12,14)-prostaglandin J2] results in increased cleavage of PARP1 protein (PMID 23973622)

Effects on cell and tissue processes:
- [the compound co-treated with 9-deoxy-delta-9-prostaglandin D2 co-treated with 15-deoxy-delta(12,14)-prostaglandin J2] results in increased apoptotic process, in Neurons (PMID 23973622)
- [the compound co-treated with 9-deoxy-delta-9-prostaglandin D2 co-treated with 15-deoxy-delta(12,14)-prostaglandin J2] results in increased protein ubiquitination, in Neurons (PMID 23973622)

Compound: delta(12)-prostaglandin J(2) (MeSH C499810)
